PRNT (Homo sapiens): relations recorded in Comparative Toxicogenomics Database
This database curates links between chemicals and genes. Its gene-to-gene pairs are inferred by rule, often only because both genes are linked to the same chemical, so the cited papers may not show a direct effect.

PRNT is affected by CGP 52608 [PMID 28238834]; benzo[a]pyrene [PMID 27901495]; bisphenol A [PMID 31601247]; fulvestrant [PMID 31601247].
PRNT is in a complex with RORA.